CCL26
Type: peptide

Targets:
1. CCR2 [CCR2] (antagonist, selective; pIC50 8.5; human; PMID 15207250)
2. CCR3 [CCR3] (agonist, full agonist, selective; pIC50 7.9-8.9; human; PMID 15207250, 10488147, 16339911)